Relations of Homo sapiens HCFC1-AS1 in Comparative Toxicogenomics Database, through Pathway Commons

HCFC1-AS1 is affected by Lactic Acid [PMID 30851411].